Organism: Rhodococcus erythropolis (Arthrobacter picolinophilus)

Member: Ethanolamine ammonia-lyase small subunit, gene eutC, UniProt Q59782, EC 4.3.1.7
  ethanolamine = acetaldehyde + NH4(+) [RHEA:15313]
  Cofactors: adenosylcob(III)alamin
  Location: Bacterial microcompartment
  Evidence for the pathway: by sequence model

Pathway: ethanolamine degradation (amine and polyamine degradation) in Rhodococcus erythropolis (Arthrobacter picolinophilus).
